Equation: L-cystine + 2 glutathione = glutathione disulfide + 2 L-cysteine
Participants:
- L-cystine [L-cystine zwitterion]: CHEBI:35491; formula C6H12N2O4S2, charge 0; SMILES [NH3+][C@@H](CSSC[C@H]([NH3+])C(=O)[O-])C(=O)[O-]
- 2 x glutathione [glutathionate(1−)]: CHEBI:57925; formula C10H16N3O6S, charge -1; SMILES [NH3+][C@@H](CCC(=O)N[C@@H](CS)C(=O)NCC(=O)[O-])C(=O)[O-]
- glutathione disulfide [glutathione disulfide(2−)]: CHEBI:58297; formula C20H30N6O12S2, charge -2; SMILES [NH3+][C@@H](CCC(=O)N[C@@H](CSSC[C@H](NC(=O)CC[C@H]([NH3+])C(=O)[O-])C(=O)NCC(=O)[O-])C(=O)NCC(=O)[O-])C(=O)[O-]
- 2 x L-cysteine [L-cysteine zwitterion]: CHEBI:35235; formula C3H7NO2S, charge 0; SMILES [NH3+][C@@H](CS)C(=O)[O-]
Reaction SMILES (left to right): [NH3+][C@@H](CSSC[C@H]([NH3+])C(=O)[O-])C(=O)[O-].[NH3+][C@@H](CCC(=O)N[C@@H](CS)C(=O)NCC(=O)[O-])C(=O)[O-].[NH3+][C@@H](CCC(=O)N[C@@H](CS)C(=O)NCC(=O)[O-])C(=O)[O-]>>[NH3+][C@@H](CCC(=O)N[C@@H](CSSC[C@H](NC(=O)CC[C@H]([NH3+])C(=O)[O-])C(=O)NCC(=O)[O-])C(=O)NCC(=O)[O-])C(=O)[O-].[NH3+][C@@H](CS)C(=O)[O-].[NH3+][C@@H](CS)C(=O)[O-]
Status: approved, chemically balanced.

Literature: PMID:5646485

Enzyme classification: EC 1.8.4.4, glutathione--cystine transhydrogenase
Gene Ontology function: GO:0047141 glutathione-cystine transhydrogenase activity
Cross-references: MetaCyc 1.8.4.4-RXN; KEGG R01109
Rhea entry RHEA:12613.
